A KEGG ortholog group

[Functional classification]
- KEGG Orthology (KO) > Brite Hierarchies > Protein families: genetic information processing > Ubiquitin system
- Ubiquitin system > Ubiquitin ligases (E3) > Multi subunit type E3 > Cul3 complex > Adoptor and target recognizing subunit (BTB)

This ortholog is BTB/POZ domain-containing protein KCTD21.
KEGG ortholog K21922
Symbol: KCTD21

[Genes in model organisms]
- Homo sapiens (human): KCTD21
- Mus musculus (house mouse): Kctd21
- Rattus norvegicus (rat): Kctd21

[References]
- De Smaele E et al. Identification and characterization of KCASH2 and KCASH3, 2 novel Cullin3 adaptors suppressing histone deacetylase and Hedgehog activity in medulloblastoma. Neoplasia 13:374-85 (2011) doi:10.1593/neo.101630
